Automatic matches of the figure's words to Homo sapiens gene names (unchecked): STUB1, AIMP2

Caption: Schematic diagram to illustrate the ubiquitination of IRE1 by CHIP and the effect to the relevant signaling.
Paper: Ubiquitination of Inositol-requiring Enzyme 1 (IRE1) by the E3 Ligase CHIP Mediates the IRE1/TRAF2/JNK Pathway. Xu Zhu, et al. J Biol Chem. 2014 Oct 31;289(44):30567-30577. PMC4215236, F7
Pathway figure: Schematic diagram to illustrate the ubiquitination of IRE1 by CHIP and the effect to the relevant signaling
